Compound: Glucose-dependent insulinotropic peptide
KEGG compound C15906
Also called: Gastric inhibitory peptide; GIP

Properties
* Sequence: Tyr Ala Glu Gly Thr Phe Ile Ser Asp Tyr Ser Ile Ala Met Asp Lys Ile His Gln Gln Asp Phe Val Asn Trp Leu Leu Ala Gln Lys Gly Lys Lys Asn Asp Trp Lys His Asn Ile Thr Gln
* Type: Peptide
* Organism: Homo sapiens

Classification
* Compounds with biological roles > Hormones and transmitters > Peptide hormones > Incretin
* Bioactive peptides > Non-endocrine glands secretion peptides > Gut peptide

Cross-references
* PubChem: 47205225
